Reaction: H2O + Nigerose <-> 2 D-Glucose (SABIO-RK)

Bacillus sp.: alpha-glucosidase (EC 3.2.1.20).
  - H2O + Nigerose => D-Glucose; recombinant; pH 6, 55 °C; Km(Nigerose) 0.0105 M, Vmax 0.0007083 mol s^-1 g^-1